Pathway: L-valine biosynthesis
Organism: Escherichia coli (strain 55989 / EAEC)

Class: Amino-acid biosynthesis

Sub-pathway: L-valine from pyruvate
Step 2 of 4: Ketol-acid reductoisomerase (NADP(+)), gene ilvC (EC55989_4246), UniProt B7L8B5, EC 1.1.1.86
  (2R)-2,3-dihydroxy-3-methylbutanoate + NADP(+) = (2S)-2-acetolactate + NADPH + H(+) [RHEA:22068]
  (2R,3R)-2,3-dihydroxy-3-methylpentanoate + NADP(+) = (S)-2-ethyl-2-hydroxy-3-oxobutanoate + NADPH + H(+) [RHEA:13493]
  Cofactors: Mg(2+)
  Function: Involved in the biosynthesis of branched-chain amino acids (BCAA). Catalyzes an alkyl-migration followed by a ketol-acid reduction of (S)-2-acetolactate (S2AL) to yield (R)-2,3-dihydroxy-isovalerate. In the isomerase reaction, S2AL is rearranged via a Mg-dependent methyl migration to produce 3-hydroxy-3-methyl-2-ketobutyrate (HMKB). In the reductase reaction, this 2-ketoacid undergoes a metal-dependent reduction by NADPH to yield (R)-2,3-dihydroxy-isovalerate.
  Evidence for the pathway: by sequence model
Step 3 of 4: Dihydroxy-acid dehydratase, gene ilvD (EC55989_4243), UniProt B7L8B3, EC 4.2.1.9
  (2R)-2,3-dihydroxy-3-methylbutanoate => 3-methyl-2-oxobutanoate + H2O [RHEA:24809]
  (2R,3R)-2,3-dihydroxy-3-methylpentanoate => (S)-3-methyl-2-oxopentanoate + H2O [RHEA:27694]
  Cofactors: [2Fe-2S] cluster, Mg(2+)
  Evidence for the pathway: by sequence model
